MNXR149263: C 14 sterol reductase

Reaction: H(+) (MNXM1) + 4,4-dimethyl-5alpha-cholesta-8,14,24-trien-3beta-ol (MNXM726167) + NADPH (MNXM738702) = 4,4-dimethyl-5alpha-cholesta-8,24-dien-3beta-ol (MNXM37116) + NADP(+) (MNXM5)
Mass and charge balanced.
Compounds:
- H(+) (MNXM1; mnx:PROTON), H, charge 1, SMILES [H+]
- 4,4-dimethyl-5alpha-cholesta-8,14,24-trien-3beta-ol (MNXM726167; chebi:17813), C29H46O, charge 0, SMILES CC(C)=CCC[C@@H](C)[C@H]1CC=C2C3=C(CC[C@@]21C)[C@@]1(C)CC[C@H](O)C(C)(C)[C@@H]1CC3
- NADPH (MNXM738702; chebi:57783), C21H26N7O17P3, charge -4, SMILES NC(=O)C1=CN([C@@H]2O[C@H](COP(=O)([O-])OP(=O)([O-])OC[C@H]3O[C@@H](N4C=NC5=C4N=CN=C5N)[C@H](OP(=O)([O-])[O-])[C@@H]3O)[C@@H](O)[C@H]2O)C=CC1
- 4,4-dimethyl-5alpha-cholesta-8,24-dien-3beta-ol (MNXM37116; chebi:18364), C29H48O, charge 0, SMILES CC(C)=CCC[C@@H](C)[C@H]1CC[C@H]2C3=C(CC[C@]12C)[C@@]1(C)CC[C@H](O)C(C)(C)[C@@H]1CC3
- NADP(+) (MNXM5; chebi:58349), C21H25N7O17P3, charge -3, SMILES NC(=O)C1=CC=C[N+]([C@@H]2O[C@H](COP(=O)([O-])OP(=O)([O-])OC[C@H]3O[C@@H](N4C=NC5=C4N=CN=C5N)[C@H](OP(=O)([O-])[O-])[C@@H]3O)[C@@H](O)[C@H]2O)=C1
EC numbers: 1.3.1.70 (Delta(14)-sterol reductase)

The same reaction in each source database:
- BiGG C14STR (C 14 sterol reductase): Nicotinamide adenine dinucleotide phosphate + 4 4 dimethylzymosterol C29H48O = H+ + Nicotinamide adenine dinucleotide phosphate - reduced + 4 4 dimethylcholesta 8 14 24 trienol C29H46O
- BiGG C14STRr (C-14 sterol reductase): Nicotinamide adenine dinucleotide phosphate + 4 4 dimethylzymosterol C29H48O = H+ + Nicotinamide adenine dinucleotide phosphate - reduced + 4 4 dimethylcholesta 8 14 24 trienol C29H46O
- KEGG R05639 (4,4-dimethyl-5a-cholesta-8,24-dien-3b-ol:NADP+ D14-oxidoreductase): 14-Demethyllanosterol + NADP+ <=> 4,4-Dimethyl-5alpha-cholesta-8,14,24-trien-3beta-ol + NADPH + H+
- MetaCyc RXN66-306 (14-demethyllanosterol Delta14 reductase; 4,4-dimethyl-5alpha-cholesta-8,24-dien-3beta-ol:NADP+ Delta14-oxidoreductase): 14-demethyllanosterol + NADP+ <= 4,4-dimethyl-5-alpha-cholesta-8,14,24-trien-3-beta-ol + NADPH + H+
- Rhea 18561: 4,4-dimethyl-5alpha-cholesta-8,24-dien-3beta-ol + NADP(+) = 4,4-dimethyl-5alpha-cholesta-8,14,24-trien-3beta-ol + NADPH + H(+)
- ModelSEED rxn03911 (4,4-dimethyl-5a-cholesta-8,24-dien-3b-ol:NADP+ D14-oxidoreductase; 14-demethyllanosterol delta14 reductase; 4,4-dimethyl-5alpha-cholesta-8,24-dien-3beta-ol:NADP+ delta14-oxidoreductase; R05639): NADP + 14-Demethyllanosterol = NADPH + H+ + 4,4-Dimethyl-5alpha-cholesta-8,14,24-trien-3beta-ol
- ModelSEED rxn26898 (RXN66-306.n; 14-demethyllanosterol delta14 reductase; 4,4-dimethyl-5a-cholesta-8,24-dien-3b-ol:NADP+ D14-oxidoreductase; 4,4-dimethyl-5alpha-cholesta-8,24-dien-3beta-ol:NADP+ delta14-oxidoreductase): NADPH + H+ + 4,4-Dimethyl-5alpha-cholesta-8,14,24-trien-3beta-ol = NADP + 14-Demethyllanosterol
- ModelSEED rxn37890 (RXN66-306.e; 14-demethyllanosterol delta14 reductase; 4,4-dimethyl-5a-cholesta-8,24-dien-3b-ol:NADP+ D14-oxidoreductase; 4,4-dimethyl-5alpha-cholesta-8,24-dien-3beta-ol:NADP+ delta14-oxidoreductase): NADPH + H+ + 4,4-Dimethyl-5alpha-cholesta-8,14,24-trien-3beta-ol = NADP + 14-Demethyllanosterol
- VMH C14STRr: h + Nicotinamide adenine dinucleotide phosphate - reduced + 4,4-dimethyl-5alpha-cholesta-8,14,24-trien-3beta-ol => Nicotinamide adenine dinucleotide phosphate + 14-demethyllanosterol
- VMH HMR_1484: h + Nicotinamide adenine dinucleotide phosphate - reduced + 4,4-dimethyl-5alpha-cholesta-8,14,24-trien-3beta-ol => Nicotinamide adenine dinucleotide phosphate + 14-demethyllanosterol
- VMH r0780: Nicotinamide adenine dinucleotide phosphate + 14-demethyllanosterol => h + Nicotinamide adenine dinucleotide phosphate - reduced + 4,4-dimethyl-5alpha-cholesta-8,14,24-trien-3beta-ol
